Organism: Serratia proteamaculans 568
Source: RegPrecise 3
Regulator type: Transcription factor
Regulation mode: repressor
Size: 3 genes in 1 operons
Method: comparative genomics reconstruction; positions are relative to the first gene's start codon

Regulated operons:
- aceB-aceA-aceK. Site: AAAATGGAAATGGTTTTTGATTTT at -172 (score 8.1). Genes: aceB (Spro_4503): malate synthase A; aceA (Spro_4502): isocitrate lyase; aceK (Spro_4501): bifunctional isocitrate dehydrogenase kinase/phosphatase protein.

Regulon: IclR regulon
Biological process: Glyoxylate bypass
Effector: Pyruvate; Glyoxylate
Regulator family: IclR
Regulator locus tag: Spro_4491
Regulog: IclR - Enterobacteriales
